Lipoprotein biosynthesis (diacylglyceryl transfer) in Clostridium acetobutylicum (strain ATCC 824 / DSM 792 / JCM 1419 / IAM 19013 / LMG 5710 / NBRC 13948 / NRRL B-527 / VKM B-1787 / 2291 / W)

Class: Protein modification

Member: Phosphatidylglycerol--prolipoprotein diacylglyceryl transferase, gene lgt (CA_C0330), UniProt Q97M68, EC 2.5.1.145
  L-cysteinyl-[prolipoprotein] + a 1,2-diacyl-sn-glycero-3-phospho-(1'-sn-glycerol) = an S-1,2-diacyl-sn-glyceryl-L-cysteinyl-[prolipoprotein] + sn-glycerol 1-phosphate + H(+) [RHEA:56712]
  Location: Cell membrane; Multi-pass membrane protein
  Function: Catalyzes the transfer of the diacylglyceryl group from phosphatidylglycerol to the sulfhydryl group of the N-terminal cysteine of a prolipoprotein, the first step in the formation of mature lipoproteins.
  Evidence for the pathway: by sequence model
